Pyridoxamine
Homo sapiens, Comparative Toxicogenomics Database, MeSH D011733

Effects on cell and tissue processes:
- Pyridoxamine results in decreased tyrosine decarboxylase activity, in Neurons, Cell Line, Tumor (PMID 28716455)
